BCH 2763
Rattus norvegicus, Comparative Toxicogenomics Database, MeSH C111479

BCH 2763 results in decreased activity of protein:
- F2 (PMID 9684808)
